MNXR207095: reaction in the MetaNetX namespace

Reaction: aldehydo-D-xylose [side 1] = aldehydo-D-xylose [side 2]
Mass and charge balanced. Transport between compartments.
Compounds:
- aldehydo-D-xylose (MNXM734573; chebi:15936), C5H10O5, charge 0, SMILES O=C[C@H](O)[C@@H](O)[C@H](O)CO

The same reaction in each source database:
- VMH XYL_Dtex: aldehydo-D-xylose [extracellular] => aldehydo-D-xylose [periplasm]
- VMH XYLt: aldehydo-D-xylose [extracellular] => aldehydo-D-xylose [cytosol]
- VMH XYLtly: aldehydo-D-xylose [lysosome] => aldehydo-D-xylose [cytosol]
- VMH XYLtpp: aldehydo-D-xylose [periplasm] => aldehydo-D-xylose [cytosol]
